DMC1: innate immunity interactions
Curated in InnateDB. Organism: Homo sapiens.

TRIM23 interacts with DMC1 (physical association). two hybrid, PMID 25416956